AryC, Cytochrome P450 (MITE MITE0000505; uniprot UPI0001AEDB4C, genpept EWS95123.1)

Organism: Streptomyces filamentosus NRRL 11379
Cluster: arylomycin (MIBiG BGC0000306)
Cofactors: Heme, NADP, Fe
AryC is a Cytochrome P450 monooxygenase responsible for the C-C biaryl bond formation in arylomycins.

Reaction 1: biaryl bond formation. AryC catalyzes C-C biaryl bond formation resulting in Arylomycin A2.
  CCCCCCCCCCCCCCCC(=O)N(C)C(CO)C(=O)NC(C)C(=O)NCC(=O)N(C)C(C(=O)NC(C)C(=O)NC(Cc1ccc(O)cc1)C(=O)O)c1ccc(O)cc1 => CCCCCCCCCCCCCCCC(=O)N(C)C(CO)C(=O)NC(C)C(=O)NCC(=O)N(C)C1C(=O)NC(C)C(=O)NC(C(=O)O)Cc2ccc(O)c(c2)-c2cc1ccc2O (AryC enzymatic cross-coupling establishes the biaryl bond formation without the requirement of attaching precursor peptide substrates to PCP- or PCP-X interaction partners.) [intermediate]
  reaction SMARTS: [#6:1]-[#6:2]-[#6:3]-[#6:4]-[#6:5]-[#6:6]-[#6:7]-[#6:8]-[#6:9]-[#6:10]-[#6:11]-[#6:12]-[#6:13]-[#6:14]-[#6:15]-[#6:16](-[#7:18](-[#6:20](-[#6:23](-[#7:25]-[#6:26](-[#6:28](-[#7:30]-[#6:31]-[#6:32](-[#7:34](-[#6:36](-[#6:57](=[#8:58])-[#7:56]-[#6:55](-[#6:59])-[#6:53](=[#8:54])-[#7:52]-[#6:51](-[#6:60](-[#8:62])=[#8:61])-[#6:50]-[#6:48]1:[#6:49]:[#6:44]:[#6:45](-[#8:63]):[#6:46]:[#6:47]:1)-[#6:37]1:[#6:42]:[#6:41]:[#6:40](-[#8:43]):[#6:39]:[#6:38]:1)-[#6:35])=[#8:33])=[#8:29])-[#6:27])=[#8:24])-[#6:21]-[#8:22])-[#6:19])=[#8:17]>>[#6:1]-[#6:2]-[#6:3]-[#6:4]-[#6:5]-[#6:6]-[#6:7]-[#6:8]-[#6:9]-[#6:10]-[#6:11]-[#6:12]-[#6:13]-[#6:14]-[#6:15]-[#6:16](-[#7:18](-[#6:20](-[#6:23](-[#7:25]-[#6:26](-[#6:28](-[#7:30]-[#6:31]-[#6:32](-[#7:34](-[#6:36]1-[#6:57](=[#8:58])-[#7:56]-[#6:55](-[#6:59])-[#6:53](=[#8:54])-[#7:52]-[#6:51](-[#6:60](-[#8:62])=[#8:61])-[#6:50]-[#6:48]2:[#6:47]:[#6:46](:[#6:45](-[#8:63]):[#6:44]:[#6:49]:2)-[#6:41]2:[#6:40](-[#8:43]):[#6:39]:[#6:38]:[#6:37]-1:[#6:42]:2)-[#6:35])=[#8:33])=[#8:29])-[#6:27])=[#8:24])-[#6:21]-[#8:22])-[#6:19])=[#8:17]
  evidence: Inference from genomic data and chemical structure, In vitro assay; doi:10.1021/ja2040877, doi:10.1002/chem.202103389

References: doi:10.1021/ja2040877, doi:10.1002/chem.202103389